SLC3A2: innate immunity interactions
Curated in InnateDB. Organism: Homo sapiens.

- ADRB2 interacts with SLC3A2 (physical association). coimmunoprecipitation, epithelial cell, embryonic kidney cell line, PMID 23798571
- EGFR interacts with SLC3A2 (physical association). pull down, epithelial cell, carcinoma cell line, PMID 16799092; affinity chromatography technology, PMID 16799092
- ICAM1 interacts with SLC3A2 (physical association). coimmunoprecipitation, epithelial cell, colorectal adenocarcinoma cell line, PMID 12716892
- LGALS3 interacts with SLC3A2 (physical association). anti bait coimmunoprecipitation, monocyte, peripheral blood, PMID 18250477
- SLC3A2 interacts with ITGB1 (physical association). coimmunoprecipitation, epithelial cell, colorectal adenocarcinoma cell line, PMID 11507094; affinity chromatography technology, PMID 12181350
- SLC7A6 interacts with SLC3A2 (physical association). coimmunoprecipitation, epithelial cell, colorectal adenocarcinoma cell line, PMID 11507094